Regulon: Lysine regulon
Organism: Shewanella putrefaciens CN-32
Source: RegPrecise 3
Regulator type: RNA regulatory element
Size: 2 genes in 2 operons
Method: comparative genomics reconstruction; positions are relative to the first gene's start codon
Biological process: Lysine biosynthesis
Effector: Lysine
Regulator family: RF00168
Regulog: Lysine - Shewanellaceae

Regulated operons:
Operon lysW
  Element: TCTTAGAAGTAGAGG... at -278 (score 124.4)
  lysW (Sputcn32_2509): Predicted lysine transporter, NhaC family
Operon lysC
  Element: GGAACAGAAGAGGAG... at -324 (score 85.2)
  lysC (Sputcn32_0680): Aspartokinase (EC 2.7.2.4)
